AKR1C2: pathway-derived functional interactions
Reactome functional interaction network. Organism: Homo sapiens.

AKR1C2 is acted on by [expression control] POU2F1.